RHEA:20720: isopenicillin-N N-acyltransferase

Enzyme classification: EC 2.3.1.164, isopenicillin-N N-acyltransferase
Equation: isopenicillin N + phenylacetyl-CoA + H2O = penicillin G + L-2-aminoadipate + CoA + H(+)
Left side:
- isopenicillin N [isopenicillin N(1−)]: CHEBI:58399; formula C14H20N3O6S, charge -1; SMILES CC1(C)S[C@@H]2[C@H](NC(=O)CCC[C@H]([NH3+])C(=O)[O-])C(=O)N2[C@H]1C(=O)[O-]
- phenylacetyl-CoA [phenylacetyl-CoA(4−)]: CHEBI:57390; formula C29H38N7O17P3S, charge -4; SMILES CC(C)(COP(=O)([O-])OP(=O)([O-])OC[C@H]1O[C@@H](n2cnc3c(N)ncnc32)[C@H](O)[C@@H]1OP(=O)([O-])[O-])[C@@H](O)C(=O)NCCC(=O)NCCSC(=O)Cc1ccccc1
- H2O [water]: CHEBI:15377; formula H2O, charge 0; SMILES O
Right side:
- penicillin G [benzylpenicillin(1−)]: CHEBI:51354; formula C16H17N2O4S, charge -1; SMILES CC1(C)S[C@@H]2[C@H](NC(=O)Cc3ccccc3)C(=O)N2[C@H]1C(=O)[O-]
- L-2-aminoadipate [L-2-aminoadipate(1−)]: CHEBI:58672; formula C6H10NO4, charge -1; SMILES [NH3+][C@@H](CCCC(=O)[O-])C(=O)[O-]
- CoA [coenzyme A(4−)]: CHEBI:57287; formula C21H32N7O16P3S, charge -4; SMILES CC(C)(COP(=O)([O-])OP(=O)([O-])OC[C@H]1O[C@@H](n2cnc3c(N)ncnc32)[C@H](O)[C@@H]1OP(=O)([O-])[O-])[C@@H](O)C(=O)NCCC(=O)NCCS
- H(+) [hydron]: CHEBI:15378; formula H, charge 1; SMILES [H+]
Reaction SMILES (left to right): [H][C@]12SC(C)(C)[C@H](C(=O)[O-])N1C(=O)[C@H]2NC(=O)CCC[C@H]([NH3+])C(=O)[O-].CC(C)(COP(=O)([O-])OP(=O)([O-])OC[C@H]1O[C@@H](N2C=NC3=C2N=CN=C3N)[C@H](O)[C@@H]1OP(=O)([O-])[O-])[C@@H](O)C(=O)NCCC(=O)NCCSC(=O)CC1=CC=CC=C1.[H]O[H]>>[H][C@]12SC(C)(C)[C@H](C(=O)[O-])N1C(=O)[C@H]2NC(=O)CC1=CC=CC=C1.[NH3+][C@@H](CCCC(=O)[O-])C(=O)[O-].CC(C)(COP(=O)([O-])OP(=O)([O-])OC[C@H]1O[C@@H](N2C=NC3=C2N=CN=C3N)[C@H](O)[C@@H]1OP(=O)([O-])[O-])[C@@H](O)C(=O)NCCC(=O)NCCS.[H+]
Status: approved, chemically balanced.
Gene Ontology function: GO:0050640 isopenicillin-N N-acyltransferase activity
Cross-references: MetaCyc 2.3.1.164-RXN; KEGG R04868

Enzymes curated in Swiss-Prot (3 proteins, 3 organisms):
- Aspergillus nidulans (strain FGSC A4 / ATCC 38163 / CBS 112.46 / NRRL 194 / M139) (Emericella nidulans): penDE, Acyl-coenzyme A:6-aminopenicillanic-acid-acyltransferase 40 kDa form (P21133; physiological direction left-to-right; experimental; PMID:2110531, PMID:2120195)
- Penicillium chrysogenum (Penicillium notatum): aatA, Isopenicillin-N N-acyltransferase (P15802; physiological direction left-to-right; experimental; PMID:1368505, PMID:2110531, PMID:2120195)
- Penicillium rubens (strain ATCC 28089 / DSM 1075 / NRRL 1951 / Wisconsin 54-1255) (Penicillium chrysogenum): aatA, Isopenicillin-N N-acyltransferase (B6HLT9; physiological direction left-to-right; experimental; PMID:1368505, PMID:2110531, PMID:2120195)

Literature: PMID:8396910, PMID:2120195
